MNXR121402: reaction in the MetaNetX namespace

Reaction: gamma-L-glutamyl-glycylglycine (MNXM164789) + H(+) (MNXM1) + 4-nitroaniline (MNXM2087) = glycylglycine (MNXM727715) + gamma-glutamyl-p-nitroanilide (MNXM89534)
Mass and charge balanced.

The same reaction in each source database:
- MetaCyc RXN-18093: gamma-glutamyl-p-nitroanilide + glycyl-glycine => 4-nitroaniline + gamma-L-glutamyl-glycylglycine
- ModelSEED rxn42638: Glycylglycine + gamma-glutamyl-p-nitroanilide = H+ + p-Nitroaniline + gamma-L-Glu-Gly-Gly
